enabled by RIE1 Scer
GO-CAM causal activity model. Organism: Saccharomyces cerevisiae S288C.
Gene products: RIE1

Steps, upstream to downstream:
1. activity of RIE1 [PMID 33480968]
   is causally upstream of or within step 2 (negative regulation of G1/S transition of mitotic cell cycle) [PMID 33480968]

2. negative regulation of G1/S transition of mitotic cell cycle
   occurs in: cytoplasmic stress granule [PMID 33480968]